Reaction: Reduced thioredoxin + H2O2 <-> H2O + Oxidized thioredoxin (SABIO-RK)
MetaNetX Reaction: MNXR146540
MetaCyc Reaction: RXN0-267

Fasciola hepatica: peroxiredoxin (EC 1.11.1.15), P91883. Source: Biochemical characterisation of the recombinant peroxiredoxin (FhePrx) of the liver fluke, Fasciola hepatica (PMID 16938293).
  Reduced thioredoxin + H2O2 => Oxidized thioredoxin + H2O; rate law Michaelis-Menten; recombinant; pH 7, 22 °C; concentration(H2O2) 2.5e-05 to 0.0001 M, kcat/Km(H2O2) 5.2e+05 M^-1 s^-1, concentration(unknown compound) 0.015 M, Km(H2O2) 3e-05 M, kcat 15.8 s^-1, concentration(Reduced thioredoxin) 2e-05 M
  Reduced thioredoxin + H2O2 => H2O + Oxidized thioredoxin
Mus musculus: prostamide/prostaglandin F2alpha synthase (EC 1.11.1.20).
  Reduced thioredoxin + H2O2 => H2O + Oxidized thioredoxin; rate law Michaelis-Menten; recombinant; pH 7, 24 °C; kcat/Km(H2O2) 2.833 M^-1 s^-1, concentration(Reduced thioredoxin) 2e-06 M, kcat 0.1017 s^-1, Km(H2O2) 0.0016 M, Vmax 4.683e-06 mol s^-1 g^-1